MNXR154312: Acyl-CoA: diacylglycerol acyltransferase (18:1(9Z)/16:0/16:0)

Reaction: Triacylglycerol (18:1(9Z)/16:0/16:0) (MNXM1094214) + CoA (MNXM727276) = hexadecanoyl-CoA (MNXM1106160) + 1,2-Diacyl-sn-glycerol (1-(9Z)-octadecenoyl,2-hexadecanoyl, 18:1(9Z)/16:0) (MNXM146745)
Not balanced or not checked.

The same reaction in each source database:
- BiGG ACOADAGAT_OLE_PALM_PALM_c (Acyl-CoA: diacylglycerol acyltransferase (18:1(9Z)/16:0/16:0)): Coenzyme A + Triacylglycerol (18:1(9Z)/16:0/16:0) = Palmitoyl-CoA (n-C16:0CoA) + 1,2-Diacyl-sn-glycerol (1-(9Z)-octadecenoyl,2-hexadecanoyl, 18:1(9Z)/16:0)
